Indoleamine 2,3-dioxygenase 2 (gene IDO2, UniProt Q6ZQW0, HMDBP07416, locus 8p11.21); also called IDO-2, Indoleamine 2,3-dioxygenase-like protein 1, Indoleamine-pyrrole 2,3-dioxygenase-like protein 1

Organism: Homo sapiens
EC: 1.13.11.-
General function: Involved in heme binding
Specific function: Catalyzes the first and rate-limiting step in the kynurenine pathway of tryptophan catabolism.
Domains: IDO (PF01231)

Reactions
L-Tryptophan + Oxygen = L-Formylkynurenine (experimental data; R00678)
5-Hydroxy-L-tryptophan + Oxygen = 5-Hydroxy-N-formylkynurenine (experimental data; R02702)
Serotonin + Oxygen = Formyl-5-hydroxykynurenamine (experimental data; R02909)
Melatonin + Oxygen = Acetyl-N-formyl-5-methoxykynurenamine (experimental data; R03628)

Pathways
African trypanosomiasis (map05143); L-tryptophan degradation via kynurenine pathway; Tryptophan metabolism (map00380)

Associated metabolites
5-Hydroxy-N-formylkynurenine; 5-Hydroxy-L-tryptophan; Acetyl-N-formyl-5-methoxykynurenamine; L-Tryptophan; N'-Formylkynurenine; Heme; Serotonin; Oxygen; L-Formylkynurenine; Formyl-5-hydroxykynurenamine; Melatonin

Gene Ontology
Biological process: tryptophan catabolic process to kynurenine
Cellular component: cytosol
Function: cation binding; heme binding; iron ion binding; ion binding; metal ion binding; binding; transition metal ion binding
Molecular function: tryptophan 2,3-dioxygenase activity; metal ion binding; heme binding; indoleamine 2,3-dioxygenase activity

References
PMID 14702039, PMID 15489334, PMID 16421571, PMID 17671174, PMID 17499941